RPL12A (SGD:S000000780)
GO-CAM causal activity model. Organism: Saccharomyces cerevisiae S288C.

Annotated activities:
- RPL12A acts in cytoplasmic translation [PMID 11983894]
- RPL12A acts causally upstream of or within ribophagy [PMID 39934334]
- RPL12A acts in ribosomal large subunit assembly [PMID 9822666]
- RPL12A has structural constituent of ribosome [PMID 11983894]
Other statements:
- RPL12A (part of cytosolic large ribosomal subunit) [PMID 11983894]